Zamzetoclax (USAN/INN)
KEGG drug D13131

[Properties]
- Formula: C38H46ClN5O6S
- Exact mass: 735.2857
- Mol weight: 736.32

[Efficacy]
- Antineoplastic, MCL-1 inhibitor

[Targets]
- MCL1

[Pathways of the targets]
- PI3K-Akt signaling pathway (hsa04151)
- Apoptosis (hsa04210)
- JAK-STAT signaling pathway (hsa04630)

[Classification]
- Target-based classification of drugs > Not elsewhere classified > Cellular process > Apoptosis > MCL1

[Cross-references]
- CAS: 2388470-64-0
- PubChem: 513757668
